Organisms with evidence: Homo sapiens
Source: MetaCyc
The source copy stores no step order; order and directions below are inferred from shared metabolites.

Reaction steps:
1. a [glycerolipid]-(5Z,8Z,11Z,14Z,17Z)-icosapentaenoate + H2O => (5Z,8Z,11Z,14Z,17Z)-icosapentaenoate + a glycerolipid + H+ (EC 3.1.1.4)
   no enzyme is linked to this step in the database
2. (5Z,8Z,11Z,14Z,17Z)-icosapentaenoate + oxygen + a reduced unknown electron carrier => (18R)-hydroxyicosapentaenoate + H2O + an oxidized unknown electron carrier (EC 1.14.99.-)
   enzyme: 18R-hydro(peroxy)-EPE synthase [Homo sapiens], encoded by PTGS2 (P35354); located in membrane, cytoplasm
3. (18R)-hydroxyicosapentaenoate + oxygen => (5S,18R)-18-hydroxy-5-hydroperoxyicosapentaenoate (EC 1.13.11.34)
   enzyme: (18R)-hydroxyicosapentaenoate 5-lipoxygenase [Homo sapiens], encoded by ALOX5 (P09917)
4. (5S,18R)-18-hydroxy-5-hydroperoxyicosapentaenoate => (7E,9E,11Z,14Z,18R,16E)-(5S,6S)-5,6-epoxyicosa-15-hydroxy-7,9,11,14,18-pentaenoate + H2O (EC 1.13.11.34)
   enzyme: (18R)-hydroxyicosapentaenoate 5-lipoxygenase [Homo sapiens], encoded by ALOX5 (P09917)
5. (7E,9E,11Z,14Z,18R,16E)-(5S,6S)-5,6-epoxyicosa-15-hydroxy-7,9,11,14,18-pentaenoate + H2O => resolvin E1 (EC 3.3.2.6)
   enzyme: resolvin E1 synthase [Homo sapiens], encoded by LTA4H (P09960)
6. (5S,18R)-18-hydroxy-5-hydroperoxyicosapentaenoate + a reduced unknown electron carrier => resolvin E2 + H2O + an oxidized unknown electron carrier (spontaneous)
   follows step 3

Genes (3): PTGS2, ALOX5, LTA4H

The pathway described above is: aspirin triggered resolvin E biosynthesis

Identifier: PWY66-394
Pathway class: Specialized Pro-resolving Mediators Biosynthesis
Expected taxonomic range: Mammalia
